NAD(+) biosynthesis in Paenarthrobacter aurescens (strain TC1)

Class: Cofactor biosynthesis

Sub-pathway: deamido-NAD(+) from nicotinate D-ribonucleotide
Step 1 of 1: Probable nicotinate-nucleotide adenylyltransferase, gene nadD (AAur_2361), UniProt A1R783, EC 2.7.7.18
  nicotinate beta-D-ribonucleotide + ATP + H(+) = deamido-NAD(+) + diphosphate [RHEA:22860]
  Evidence for the pathway: by sequence model
